Pathway figure: Starch Synthesis in Potato Tubers Is Regulated by Post-Translational Redox Modification of ADP-Glucose Pyrophosphorylase
Paper: Starch Synthesis in Potato Tubers Is Regulated by Post-Translational Redox Modification of ADP-Glucose Pyrophosphorylase. Axel Tiessen, et al. Plant Cell. 2002 Sep;14(9):2191-2213. PMC150765, F1

Caption: Pathway of Suc-to-Starch Conversion and Its Subcellular Compartmentation in Potato Tubers.1, Suc synthase; 2, UDP-Glc pyrophosphorylase; 3, fructokinase; 4, cytosolic phosphoglucomutase; 5, phosphoglucoisomerase; 6, plastidic phosphoglucomutase; 7, ADP-Glc pyrophosphorylase; 8, alkaline pyrophosphatase; 9, granule-bound starch synthase; 10, soluble starch synthase; 11, branching enzyme; 12, hexose phosphate translocator; 13, triose phosphate translocator; 14, adenylate translocator. TCA, tricarboxylic acid.
